PP-Dol(-a1)GlcNAc(4-b1)GlcNAc(4-b1)Man[(6-a1)Man](3-a1)Man(2-a1)Man(2-a1)Man (cpd30300) in ModelSEED biochemistry

Formed in:
- GDP-mannose + PP-Dol(-a1)GlcNAc(4-b1)GlcNAc(4-b1)Man[(6-a1)Man](3-a1)Man(2-a1)Man <=> GDP + H+ + PP-Dol(-a1)GlcNAc(4-b1)GlcNAc(4-b1)Man[(6-a1)Man](3-a1)Man(2-a1)Man(2-a1)Man (rxn35294)
Consumed in:
- Dolichyl phosphate D-mannose + PP-Dol(-a1)GlcNAc(4-b1)GlcNAc(4-b1)Man[(6-a1)Man](3-a1)Man(2-a1)Man(2-a1)Man <=> H+ + Dolichyl phosphate + PP-Dol(-a1)GlcNAc(4-b1)GlcNAc(4-b1)Man[(6-a1)Man(3-a1)Man](3-a1)Man(2-a1)Man(2-a1)Man (rxn35291)